MNXR131015: hydroxycyclohexanecarboxylate dehydrogenase

Reaction: NADH + 4-Hydroxy-3-oxocyclohexane-c-1-carboxylate = (+-)t-3,t-4-Dihydroxycyclohexane-c-1-carboxylate + NAD(+)
Not balanced or not checked.
Compounds:
- NADH (MNXM10; chebi:57945), C21H27N7O14P2, charge -2, SMILES NC(=O)C1=CN([C@@H]2O[C@H](COP(=O)([O-])OP(=O)([O-])OC[C@H]3O[C@@H](N4C=NC5=C4N=CN=C5N)[C@H](O)[C@@H]3O)[C@@H](O)[C@H]2O)C=CC1
- 4-Hydroxy-3-oxocyclohexane-c-1-carboxylate (MNXM166380; sabiorkM:27309)
- (+-)t-3,t-4-Dihydroxycyclohexane-c-1-carboxylate (MNXM165245; sabiorkM:27310)
- NAD(+) (MNXM8; chebi:57540), C21H26N7O14P2, charge -1, SMILES NC(=O)C1=CC=C[N+]([C@@H]2O[C@H](COP(=O)([O-])OP(=O)([O-])OC[C@H]3O[C@@H](N4C=NC5=C4N=CN=C5N)[C@H](O)[C@@H]3O)[C@@H](O)[C@H]2O)=C1
EC numbers: 1.1.1.166 (hydroxycyclohexanecarboxylate dehydrogenase)

The same reaction in each source database:
- SABIO-RK 12024: NAD+ + (+-)t-3,t-4-Dihydroxycyclohexane-c-1-carboxylate = NADH + H+ + 4-Hydroxy-3-oxocyclohexane-c-1-carboxylate
